Proposed model for the NF-independent, T3SS-dependent symbiotic process between Bradyrhizobium ORS3257 and A
The rhizobial type III effector ErnA confers the ability to form nodules in legumes. Albin Teulet, et al. Proc Natl Acad Sci U S A. 2019 Oct 22;116(43):21758-21768. PMC6815186, F6

Proposed model for the NF-independent, T3SS-dependent symbiotic process between Bradyrhizobium ORS3257 and A. indica. The symbiosis between ORS3257 and A. indica does not involve NFs but depends on a mixture of T3Es delivered into the host cell where they act in concert for nodulation. NopP1 and NopM1 suppress plant defense responses resulting from the activation of PTI and/or ETI. Both NopAB and NopT effectors promote bacterial infection of the nodule, directly or indirectly. The ErnA effector triggers organ development either by activating the common symbiosis signaling pathway (CSSP) or by a yet-unknown mechanism. Moreover, we cannot exclude that ErnA is also involved, directly or indirectly, in the infection process.
